Organism: Homo sapiens
Source: UniProt tissue, tissue

Members (69):
ATP13A4, CACNA1H, CADPS, CADPS2, CAMTA1, CHMP2B, CLDND1, CNTN5, DNAJC6, ECEL1, FSD1, FZD10, GALNT9, GDNF, GPER1, GPR20, GPR21, GPR27, GPR45, GPR55, GPR62, GPRC5B, GREM1, HPSE2, HTR1B, ICMT, ITPK1, KALRN, KCNH3, KCNH4, KCNK1, KCNK10, KCNMB4, KCNQ5, KCTD17, KERA, KIAA0319, KIAA0513, KISS1R, LPAR4, LRRC4C, LRRK2, LUC7L3, MEIS2, NAALAD2, NMNAT2, PDE10A, PJA1, PUM1, PUM2
RGS9, SALL3, SEPTIN4, SEPTIN8, SHROOM4, SLC17A6, SLC17A7, SLC39A14, SLC5A7, SORL1, ST3GAL5, SULT4A1, SYP, TAAR2, TAAR3P, TDP1, TIAM2, TSPOAP1, UGP2

Category: Putamen